RHEA:81711: hexanedioate + glutaryl-CoA = hexanedioyl-CoA + glutarate

Left side:
- hexanedioate [adipate(2−)]: CHEBI:17128; formula C6H8O4, charge -2; SMILES O=C([O-])CCCCC(=O)[O-]
- glutaryl-CoA [glutaryl-CoA(5−)]: CHEBI:57378; formula C26H37N7O19P3S, charge -5; SMILES CC(C)(COP(=O)([O-])OP(=O)([O-])OC[C@H]1O[C@@H](n2cnc3c(N)ncnc32)[C@H](O)[C@@H]1OP(=O)([O-])[O-])[C@@H](O)C(=O)NCCC(=O)NCCSC(=O)CCCC(=O)[O-]
Right side:
- hexanedioyl-CoA [adipoyl-CoA(5−)]: CHEBI:76327; formula C27H39N7O19P3S, charge -5; SMILES CC(C)(COP(=O)([O-])OP(=O)([O-])OC[C@H]1O[C@@H](n2cnc3c(N)ncnc32)[C@H](O)[C@@H]1OP(=O)([O-])[O-])[C@@H](O)C(=O)NCCC(=O)NCCSC(=O)CCCCC(=O)[O-]
- glutarate [glutarate(2−)]: CHEBI:30921; formula C5H6O4, charge -2; SMILES O=C([O-])CCCC(=O)[O-]
Reaction SMILES (left to right): O=C([O-])CCCCC(=O)[O-].CC(C)(COP(=O)([O-])OP(=O)([O-])OC[C@H]1O[C@@H](N2C=NC3=C2N=CN=C3N)[C@H](O)[C@@H]1OP(=O)([O-])[O-])[C@@H](O)C(=O)NCCC(=O)NCCSC(=O)CCCC(=O)[O-]>>CC(C)(COP(=O)([O-])OP(=O)([O-])OC[C@H]1O[C@@H](N2C=NC3=C2N=CN=C3N)[C@H](O)[C@@H]1OP(=O)([O-])[O-])[C@@H](O)C(=O)NCCC(=O)NCCSC(=O)CCCCC(=O)[O-].O=C([O-])CCCC(=O)[O-]
Status: approved, chemically balanced.

Enzymes curated in Swiss-Prot (3 proteins, 3 organisms):
- Homo sapiens (Human): SUGCT, Succinyl-CoA:glutarate CoA-transferase (Q9HAC7; physiological direction left-to-right and right-to-left; experimental; PMID:23893049)
- Mus musculus (Mouse): Sugct, Succinyl-CoA:glutarate CoA-transferase (Q7TNE1; physiological direction left-to-right and right-to-left; by similarity)
- Rattus norvegicus (Rat): Sugct, Succinyl-CoA:glutarate CoA-transferase (Q68FU4; physiological direction left-to-right and right-to-left; by similarity)

Literature: PMID:23893049
